Chemical approaches to decipher roles of O-GlcNAc in neurodegeneration
Mechanistic roles for altered O-GlcNAcylation in neurodegenerative disorders. Aaron T. Balana, et al. Biochem J. ;478(14):2733-2758. PMC8840812, F1

a. O-GlcNAc is a posttranslational modification that is regulated by the enzymatic activity of the cycling enzymes OGT and OGA, and the availability of the sugar donor UDP-GlcNAc produced from the hexosamine biosynthetic pathway (HBP). Inhibitors of the HBP enzyme GFAT or of OGT (in red dotted circles) lower O-GlcNAc levels in cells or animals, while inhibitors of OGA (in blue dotted circle) increase O-GlcNAc. b. Native and expressed protein ligations enable the preparation of homogeneously O-GlcNAcylated proteins. This involves the chemoselective reaction between a peptide fragment bearing a C-terminal thioester and another fragment with an N-terminal thiol (such as that in cysteines). These fragments can be prepared by recombinant expression or solid-phase peptide synthesis (SPPS), with SPPS also enabling precise installation of O-GlcNAcylated serine/ threonine residues.

Possible Mus musculus genes, matched automatically to the figure's text: oh, Ogt, Oga, hs
